Digitonin
Bos taurus, Comparative Toxicogenomics Database, MeSH D004072

Effects on cell and tissue processes:
- Digitonin results in increased manganese ion transmembrane transport, in Adrenal Medulla, Chromaffin Cells, Cells, Cultured (PMID 12183654)
- [Digitonin results in increased manganese ion transmembrane transport] which results in increased abundance of Manganese, in Adrenal Medulla, Chromaffin Cells, Cells, Cultured (PMID 12183654)
